Reaction: 1-phosphatidyl-1D-myo-inositol 4-phosphate(3-) + phosphate = Phosphatidylinositol 4,5-bisphosphate + H2O
Not balanced or not checked.
Compounds:
- 1-phosphatidyl-1D-myo-inositol 4-phosphate(3-) (MNXM727361; biggM:pail4p_cho)
- phosphate (MNXM9; chebi:43474), HO4P, charge -2, SMILES [H]OP(=O)([O-])[O-]
- Phosphatidylinositol 4,5-bisphosphate (MNXM732423; biggM:pail45p_cho)
- H2O (WATER; mnx:WATER), H2O, charge 0, SMILES [H]O[H]

The same reaction in each source database:
- BiGG: Phosphate + 1-phosphatidyl-1D-myo-inositol 4-phosphate(3-) = H2O H2O + Phosphatidylinositol 4,5-bisphosphate

Names: Phosphatidylinositol-4,5-bisphosphate 5-phosphatase; Phosphatidylinositol-4,5-bisphosphate 5-phosphatase, nuclear; phosphoinositide 5-phosphatase
EC numbers: 3.1.3.36 (phosphoinositide 5-phosphatase)
Source identifiers: BiGG PI45P5P_cho, BiGG PI45P5Pn_cho
MetaNetX MNXR146050
